# Oxycodone Drug Metabolism Action Pathway (PW144619)

Organism: Homo sapiens
Category: Drug Action

## Compounds and other labels in the diagram
Oxycodone